EC 3.1.1.1: carboxylesterase (BRENDA) (part 13 of 22)
Reaction: a carboxylic ester + H2O = an alcohol + a carboxylate

Pesaresi, A.; Lamba, D. Insights into the fatty acid chain length specificity of the carboxylesterase PA3859 from Pseudomonas aeruginosa: A combined structural, biochemical and computational study (2010), Biochimie, 92, 1787-1792.
Organisms: Pseudomonas aeruginosa
Protein: PA3859 (Q9HXE7)
Substrates and products: 4-nitrophenyl acetate + H2O -> 4-nitrophenol + acetate; 4-nitrophenyl butyrate + H2O -> 4-nitrophenol + butyrate; 4-nitrophenyl decanoate + H2O -> 4-nitrophenol + decanoate; 4-nitrophenyl heptanoate + H2O -> 4-nitrophenol + heptanoate; 4-nitrophenyl hexanoate + H2O -> 4-nitrophenol + hexanoate; 4-nitrophenyl laurate + H2O -> 4-nitrophenol + laurate; 4-nitrophenyl myristate + H2O -> 4-nitrophenol + myristate; 4-nitrophenyl nonanoate + H2O -> 4-nitrophenol + nonanoate; 4-nitrophenyl octanoate + H2O -> 4-nitrophenol + octanoate; 4-nitrophenyl palmitate + H2O -> 4-nitrophenol + palmitate; 4-nitrophenyl pentanoate + H2O -> 4-nitrophenol + pentanoate; 4-nitrophenyl propionate + H2O -> 4-nitrophenol + propionate; 4-nitrophenyl stearate + H2O -> 4-nitrophenol + stearate; PA3859 displays similar affinity for 4-nitrophenyl substrates with acyl chains from C8 to C18
Subunits: monomer (1 * 24000, SDS-PAGE)
Molecular weight: 24000 Da (gel filtration)
Crystal structure: hanging drop vapor diffusion method, using PEGMME 5000 as precipitant
Cloning: expressed in Escherichia coli
Names used: PA3859

Parkinson, E.I.; Jason Hatfield, M.; Tsurkan, L.; Hyatt, J.L.; Edwards, C.C.; Hicks, L.D.; Yan, B.; Potter, P.M. Requirements for mammalian carboxylesterase inhibition by substituted ethane-1,2-diones (2011), Bioorg. Med. Chem., 19, 4635-4643.
Organisms: Homo sapiens, Oryctolagus cuniculus
Substrates and products: 4-methylumbelliferyl acetate + H2O -> 4-methylumbelliferone + acetate [Homo sapiens, Oryctolagus cuniculus]; 4-nitrophenyl acetate + H2O -> 4-nitrophenol + acetate [Homo sapiens, Oryctolagus cuniculus]; CPT-11 + H2O -> SN-38 + 1,4'-bipiperidine-1'-carboxylic acid + CO2 [Homo sapiens, Oryctolagus cuniculus]
Inhibitors (-): 1,2-dicyclohexylethane-1,2-dione [Homo sapiens, Oryctolagus cuniculus]; 1,4-dibromo-1,4-diphenyl butane-2,3-dione (irreversible inhibition) [Homo sapiens, Oryctolagus cuniculus]; benzil (irreversible inhibition) [Homo sapiens, Oryctolagus cuniculus]; decane-5,6-dione [Homo sapiens, Oryctolagus cuniculus]; dodecane-6,7-dione [Homo sapiens, Oryctolagus cuniculus]; hexadecane-8,9-dione [Homo sapiens, Oryctolagus cuniculus]; not inhibited by butane-2,3-dione, hexane 3,4-dione, oxanilide, S1,S2-diphenyl ethane bis(thioate), diphenyl ethanedioate, 1,4-diphenylbutane-2,3-dione, and 1-bromo-1,4-diphenyl butane-2,3-dione [Homo sapiens, Oryctolagus cuniculus]; octadecane-9,10-dione [Homo sapiens, Oryctolagus cuniculus]; octane-4,5-dione [Homo sapiens, Oryctolagus cuniculus]; phenyl-1,2-butanedione [Homo sapiens, Oryctolagus cuniculus]; phenyl-1,2-heptanedione [Homo sapiens, Oryctolagus cuniculus]; phenyl-1,2-hexanedione [Homo sapiens, Oryctolagus cuniculus]; phenyl-1,2-octanedione [Homo sapiens, Oryctolagus cuniculus]; phenyl-1,2-pentanedione [Homo sapiens, Oryctolagus cuniculus]; phenyl-1,2-propanedione [Homo sapiens, Oryctolagus cuniculus]; tetradecane-7,8-dione [Homo sapiens, Oryctolagus cuniculus]
Ki: 0.00000084 mM for octadecane-9,10-dione (enzyme from liver (CE1), in 50 mM HEPES buffer, pH 7.4, at 37°C) [Homo sapiens]; 0.00000219 mM for phenyl-1,2-octanedione (enzyme from liver (CE1), in 50 mM HEPES buffer, pH 7.4, at 37°C) [Homo sapiens]; 0.000003 mM for dodecane-6,7-dione (enzyme from liver (CE1), in 50 mM HEPES buffer, pH 7.4, at 37°C) [Homo sapiens]; 0.0000048 mM for tetradecane-7,8-dione (enzyme from liver (CE1), in 50 mM HEPES buffer, pH 7.4, at 37°C) [Homo sapiens]; 0.000005 mM for 1,2-dicyclohexylethane-1,2-dione (enzyme from liver (CE1), in 50 mM HEPES buffer, pH 7.4, at 37°C) [Homo sapiens]; 0.0000057 mM for octadecane-9,10-dione (enzyme from intestine (iCE), in 50 mM HEPES buffer, pH 7.4, at 37°C) [Homo sapiens]; 0.0000065 mM for hexadecane-8,9-dione (in 50 mM HEPES buffer, pH 7.4, at 37°C) [Oryctolagus cuniculus]; 0.00000665 mM for phenyl-1,2-heptanedione (enzyme from liver (CE1), in 50 mM HEPES buffer, pH 7.4, at 37°C) [Homo sapiens]; 0.0000076 mM for hexadecane-8,9-dione (enzyme from liver (CE1), in 50 mM HEPES buffer, pH 7.4, at 37°C) [Homo sapiens]; 0.000009 mM for octadecane-9,10-dione (in 50 mM HEPES buffer, pH 7.4, at 37°C) [Oryctolagus cuniculus]; 0.000015 mM for benzil (enzyme from liver (CE1), in 50 mM HEPES buffer, pH 7.4, at 37°C) [Homo sapiens]; 0.0000151 mM for tetradecane-7,8-dione (in 50 mM HEPES buffer, pH 7.4, at 37°C) [Oryctolagus cuniculus]; 0.0000205 mM for 1,4-dibromo-1,4-diphenyl butane-2,3-dione (in 50 mM HEPES buffer, pH 7.4, at 37°C) [Oryctolagus cuniculus]; 0.0000256 mM for hexadecane-8,9-dione (enzyme from intestine (iCE), in 50 mM HEPES buffer, pH 7.4, at 37°C) [Homo sapiens]; 0.0000261 mM for phenyl-1,2-hexanedione (enzyme from liver (CE1), in 50 mM HEPES buffer, pH 7.4, at 37°C) [Homo sapiens]; 0.000027 mM for 1,2-dicyclohexylethane-1,2-dione (in 50 mM HEPES buffer, pH 7.4, at 37°C) [Oryctolagus cuniculus]; 0.0000281 mM for phenyl-1,2-octanedione (in 50 mM HEPES buffer, pH 7.4, at 37°C) [Oryctolagus cuniculus]; 0.0000287 mM for phenyl-1,2-octanedione (enzyme from intestine (iCE), in 50 mM HEPES buffer, pH 7.4, at 37°C) [Homo sapiens]; 0.0000386 mM for dodecane-6,7-dione (in 50 mM HEPES buffer, pH 7.4, at 37°C) [Oryctolagus cuniculus]; 0.000045 mM for benzil (enzyme from intestine (iCE), in 50 mM HEPES buffer, pH 7.4, at 37°C) [Homo sapiens]; 0.0000455 mM for phenyl-1,2-heptanedione (enzyme from intestine (iCE), in 50 mM HEPES buffer, pH 7.4, at 37°C) [Homo sapiens]; 0.0000466 mM for decane-5,6-dione (enzyme from liver (CE1), in 50 mM HEPES buffer, pH 7.4, at 37°C) [Homo sapiens]; 0.0000577 mM for dodecane-6,7-dione (enzyme from intestine (iCE), in 50 mM HEPES buffer, pH 7.4, at 37°C) [Homo sapiens]; 0.000072 mM for 1,2-dicyclohexylethane-1,2-dione (enzyme from intestine (iCE), in 50 mM HEPES buffer, pH 7.4, at 37°C) [Homo sapiens]; 0.0000727 mM for phenyl-1,2-hexanedione (enzyme from intestine (iCE), in 50 mM HEPES buffer, pH 7.4, at 37°C) [Homo sapiens]; 0.0000764 mM for tetradecane-7,8-dione (enzyme from intestine (iCE), in 50 mM HEPES buffer, pH 7.4, at 37°C) [Homo sapiens]; 0.000102 mM for phenyl-1,2-pentanedione (enzyme from liver (CE1), in 50 mM HEPES buffer, pH 7.4, at 37°C) [Homo sapiens]; 0.000102 mM for benzil (in 50 mM HEPES buffer, pH 7.4, at 37°C) [Oryctolagus cuniculus]; 0.00011 mM for phenyl-1,2-heptanedione (in 50 mM HEPES buffer, pH 7.4, at 37°C) [Oryctolagus cuniculus]; 0.000189 mM for decane-5,6-dione (enzyme from intestine (iCE), in 50 mM HEPES buffer, pH 7.4, at 37°C) [Homo sapiens]; 0.000334 mM for 1,4-dibromo-1,4-diphenyl butane-2,3-dione (enzyme from intestine (iCE), in 50 mM HEPES buffer, pH 7.4, at 37°C) [Homo sapiens]; 0.000337 mM for phenyl-1,2-hexanedione (in 50 mM HEPES buffer, pH 7.4, at 37°C) [Oryctolagus cuniculus]; 0.000401 mM for phenyl-1,2-pentanedione (enzyme from intestine (iCE), in 50 mM HEPES buffer, pH 7.4, at 37°C) [Homo sapiens]; 0.000944 mM for decane-5,6-dione (in 50 mM HEPES buffer, pH 7.4, at 37°C) [Oryctolagus cuniculus]; 0.00155 mM for phenyl-1,2-butanedione (enzyme from liver (CE1), in 50 mM HEPES buffer, pH 7.4, at 37°C) [Homo sapiens]
Ki: 0.00184 mM for phenyl-1,2-propanedione (enzyme from intestine (iCE), in 50 mM HEPES buffer, pH 7.4, at 37°C) [Homo sapiens]; 0.00242 mM for phenyl-1,2-butanedione (enzyme from intestine (iCE), in 50 mM HEPES buffer, pH 7.4, at 37°C) [Homo sapiens]; 0.00271 mM for phenyl-1,2-pentanedione (in 50 mM HEPES buffer, pH 7.4, at 37°C) [Oryctolagus cuniculus]; 0.004493 mM for phenyl-1,2-propanedione (in 50 mM HEPES buffer, pH 7.4, at 37°C) [Oryctolagus cuniculus]; 0.00467 mM for octane-4,5-dione (enzyme from intestine (iCE), in 50 mM HEPES buffer, pH 7.4, at 37°C) [Homo sapiens]; 0.00527 mM for phenyl-1,2-propanedione (enzyme from liver (CE1), in 50 mM HEPES buffer, pH 7.4, at 37°C) [Homo sapiens]; 0.008 mM for 1,4-dibromo-1,4-diphenyl butane-2,3-dione (enzyme from liver (CE1), in 50 mM HEPES buffer, pH 7.4, at 37°C) [Homo sapiens]; 0.00806 mM for octane-4,5-dione (enzyme from liver (CE1), in 50 mM HEPES buffer, pH 7.4, at 37°C) [Homo sapiens]; 0.0125 mM for phenyl-1,2-butanedione (in 50 mM HEPES buffer, pH 7.4, at 37°C) [Oryctolagus cuniculus]; 0.01778 mM for octane-4,5-dione (in 50 mM HEPES buffer, pH 7.4, at 37°C) [Oryctolagus cuniculus]
Source tissue: intestine [Homo sapiens]; liver [Homo sapiens, Oryctolagus cuniculus]
Cloning: expressed in Spodoptera frugiperda cells and in U373MG cells [Homo sapiens, Oryctolagus cuniculus]
Names used: CE1 (carboxylesterase from liver) [Homo sapiens]; ICE (carboxylesterase from intestine) [Homo sapiens]

Nishizawa, M.; Yabusaki, Y.; Kanaoka, M. Identification of the catalytic residues of carboxylesterase from Arthrobacter globiformis by diisopropyl fluorophosphate-labeling and site-directed mutagenesis (2011), Biosci. Biotechnol. Biochem., 75, 89-94.
Organisms: Arthrobacter globiformis
Substrates and products: (+)-trans 4-nitrophenyl crysanthemate + H2O -> (+)-trans-crysanthemic acid + 4-nitrophenol; (+)-trans-ethyl crysanthemate + H2O -> (+)-trans-crysanthemic acid + ethanol; phenolphthalein dibutyrate + H2O -> ?
KM: 0.1 mM for (+)-trans-ethyl crysanthemate (mutant enzyme S61A, pH 7.5, 45°C); 0.18 mM for (+)-trans-ethyl crysanthemate (mutant enzyme C60A, pH 7.5, 45°C); 0.31 mM for (+)-trans-ethyl crysanthemate (mutant enzyme S53A, pH 7.5, 45°C); 0.33 mM for (+)-trans-ethyl crysanthemate (wild type enzyme, pH 7.5, 45°C); 10 mM for (+)-trans-ethyl crysanthemate (mutant enzyme K62R, pH 7.5, 45°C)
Variants: C60A (the mutant shows higher affinity to the substrate (+)-trans-ethyl crysanthemate compared to the wild type enzyme); K62E (inactive with (+)-trans-ethyl crysanthemate); K62R (the mutant shows 7% turnover rate with the substrate (+)-trans-ethyl crysanthemate compared to the wild type enzyme); KK62L (inactive with (+)-trans-ethyl crysanthemate); S53A (the mutant has about wild type affinity to the substrate (+)-trans-ethyl crysanthemate); S59A (inactive with (+)-trans-ethyl crysanthemate); S61A (the mutant shows higher affinity to the substrate (+)-trans-ethyl crysanthemate compared to the wild type enzyme)
pH optimum: 10 (wild type enzyme)
Cloning: mutant enzymes are expressed in Escherichia coli JM105 cells
Purification: DEAE-5PW column chromatography

Wang, J.; Williams, E.T.; Bourgea, J.; Wong, Y.N.; Patten, C.J. Characterization of recombinant human carboxylesterases: fluorescein diacetate as a probe substrate for human carboxylesterase 2 (2011), Drug Metab. Dispos., 39, 1329-1333.
Organisms: Homo sapiens
Substrates and products: 4-nitrophenyl acetate + H2O -> 4-nitrophenol + acetate (substrate for both isoform CES1 and CES2); fluorescein diacetate + H2O -> ? (specific probe substrate for isoform CES2); methyl 4-nitrobenzoate + H2O -> 4-nitrobenzoate + methanol (specific substrate for isoform ES1)
Inhibitors (-): bis(4-nitrophenyl)phosphate (potent inhibitor); loperamide (inhibitor of isoform CES2)
IC50: 0.0000104 mM for bis(4-nitrophenyl)phosphate (isoform CES2, in 0.1 M potassium phosphate buffer, pH 7.4, at 37°C); 0.0000236 mM for bis(4-nitrophenyl)phosphate (isoform CES1-b, in 0.1 M potassium phosphate buffer, pH 7.4, at 37°C); 0.000287 mM for loperamide (isoform CES2, in 0.1 M potassium phosphate buffer, pH 7.4, at 37°C); 0.000788 mM for bis(4-nitrophenyl)phosphate (isoform CES1-c, in 0.1 M potassium phosphate buffer, pH 7.4, at 37°C); 0.1 mM for loperamide (IC50 above 0.1 mM, isoform CES1-b, in 0.1 M potassium phosphate buffer, pH 7.4, at 37°C); 0.1 mM for loperamide (IC50 above 0.1 mM, isoform CES1-c, in 0.1 M potassium phosphate buffer, pH 7.4, at 37°C)
KM: 0.00194 mM for fluorescein diacetate (isoform CES1-b, in 0.1 M potassium phosphate buffer, pH 7.4, at 37°C); 0.00431 mM for fluorescein diacetate (isoform CES1-c, in 0.1 M potassium phosphate buffer, pH 7.4, at 37°C); 0.00482 mM for fluorescein diacetate (isoform CES2, in 0.1 M potassium phosphate buffer, pH 7.4, at 37°C); 0.173 mM for 4-nitrophenyl acetate (isoform CES2, in 0.1 M potassium phosphate buffer, pH 7.4, at 37°C); 0.208 mM for 4-nitrophenyl acetate (isoform CES1-b, in 0.1 M potassium phosphate buffer, pH 7.4, at 37°C); 0.441 mM for 4-nitrophenyl acetate (isoform CES1-c, in 0.1 M potassium phosphate buffer, pH 7.4, at 37°C)
Specific activity: 0.099 µmol/min/mg (isoform CES2, using methyl 4-nitrobenzoate as substrate, in 0.1 M potassium phosphate buffer, pH 7.4, at 37°C); 0.281 µmol/min/mg (isoform CES1-c, fluorescein diacetate as substrate, in 0.1 M potassium phosphate buffer, pH 7.4, at 37°C); 0.357 µmol/min/mg (isoform CES1-b, using fluorescein diacetate as substrate, in 0.1 M potassium phosphate buffer, pH 7.4, at 37°C); 0.68 µmol/min/mg (isoform CES1-c, methyl 4-nitrobenzoate as substrate, in 0.1 M potassium phosphate buffer, pH 7.4, at 37°C); 0.682 µmol/min/mg (isoform CES2, using 4-nitrophenyl acetate as substrate, in 0.1 M potassium phosphate buffer, pH 7.4, at 37°C); 0.957 µmol/min/mg (isoform CES1-b, using methyl 4-nitrobenzoate as substrate, in 0.1 M potassium phosphate buffer, pH 7.4, at 37°C); 1.4 µmol/min/mg (isoform CES1-c, using 4-nitrophenyl acetate as substrate, in 0.1 M potassium phosphate buffer, pH 7.4, at 37°C); 1.43 µmol/min/mg (isoform CES1-b, using 4-nitrophenyl acetate as substrate, in 0.1 M potassium phosphate buffer, pH 7.4, at 37°C); 13.8 µmol/min/mg (isoform CES2, using fluorescein diacetate as substrate, in 0.1 M potassium phosphate buffer, pH 7.4, at 37°C)
Localisation: microsome
Source tissue: liver (CES1-b is the predominant form in human liver); small intestine
Cloning: expressed in baculovirus-infected High Five insect cells
Names used: carboxylesterase 2; CES1 (isoform); CES1-b (carboxylesterase 1 form b); CES1-c (carboxylesterase 1 form c); CES2 (isoform)

Charbonneau, D.M.; Meddeb-Mouelhi, F.; Beauregard, M. A novel thermostable carboxylesterase from Geobacillus thermodenitrificans: evidence for a new carboxylesterase family (2010), J. Biochem., 148, 299-308.
Organisms: Geobacillus thermodenitrificans, Geobacillus thermodenitrificans CMB-A2
Protein: G3JWZ2 [Geobacillus thermodenitrificans, Geobacillus thermodenitrificans CMB-A2]
Substrates and products: 4-nitrophenyl butyrate + H2O -> 4-nitrophenol + butyrate (about 80% activity compared to 4-nitrophenyl caprylate) [Geobacillus thermodenitrificans, Geobacillus thermodenitrificans CMB-A2]; 4-nitrophenyl caprylate + H2O -> 4-nitrophenol + caprylate (maximal activity) [Geobacillus thermodenitrificans, Geobacillus thermodenitrificans CMB-A2]; 4-nitrophenyl decanoate + H2O -> 4-nitrophenol + decanoate (65% activity compared to 4-nitrophenyl caprylate) [Geobacillus thermodenitrificans, Geobacillus thermodenitrificans CMB-A2]; 4-nitrophenyl laurate + H2O -> 4-nitrophenol + laurate (58% activity compared to 4-nitrophenyl caprylate) [Geobacillus thermodenitrificans]; 4-nitrophenyl myristate + H2O -> 4-nitrophenol + myristate (36% activity compared to 4-nitrophenyl caprylate) [Geobacillus thermodenitrificans]; 4-nitrophenyl palmitate + H2O -> 4-nitrophenol + palmitate (12% activity compared to 4-nitrophenyl caprylate) [Geobacillus thermodenitrificans]; activity decreases when the chain length increases from C8 to C16, the enzyme does not show any activity on longer acyl chain triglycerides than tributyrin [Geobacillus thermodenitrificans, Geobacillus thermodenitrificans CMB-A2]; tributyrin + H2O -> ? [Geobacillus thermodenitrificans, Geobacillus thermodenitrificans CMB-A2]
Specific activity: 2.58 µmol/min/mg (using 4-nitrophenyl caprylate as substrate, at 50°C and pH 8.0) [Geobacillus thermodenitrificans]
Subunits: x * 30000, SDS-PAGE [Geobacillus thermodenitrificans]
Molecular weight: 30000 Da (x * 30000, SDS-PAGE) [Geobacillus thermodenitrificans]
pH optimum: 8 [Geobacillus thermodenitrificans]
pH range: 6-11 (62% of relative activity at pH 6.0 and 36% at pH 11.0) [Geobacillus thermodenitrificans]
Temperature optimum: 50 °C [Geobacillus thermodenitrificans]
Temperature range: 55-75 °C (the enzyme retains over 90% of its maximal activity at 55 and 60°C. However, a decrease in activity is observed at 65°C (83% left), while only 15% of relative activity is observed at 75°C) [Geobacillus thermodenitrificans]
Thermal stability: 60-80 °C (the enzyme is stable for 42 h at 60°C, however an important decrease in stability is observed at 70°C, where the enzyme retains 63% of its initial activity, down to 43% at 75°C and further to 75% at 80°C after 10 min) [Geobacillus thermodenitrificans]
Cloning: expressed in Escherichia coli M15[pREP4] cells [Geobacillus thermodenitrificans]
Purification: Ni-NTA column chromatography, gel filtration [Geobacillus thermodenitrificans]
Names used: EstGtA2 [Geobacillus thermodenitrificans]

Blais, D.R.; Lyn, R.K.; Joyce, M.A.; Rouleau, Y.; Steenbergen, R.; Barsby, N.; Zhu, L.F.; Pegoraro, A.F.; Stolow, A.; Tyrrell, D.L.; Pezacki, J.P. Activity-based protein profiling identifies a host enzyme, carboxylesterase 1, which is differentially active during hepatitis C virus replication (2010), J. Biol. Chem., 285, 25602-25612.
Organisms: Homo sapiens
Function: malfunction (the knockdown of CES1 with siRNA results in lower levels of hepatitis C virus replication (reduction in hepatitis C virus RNA and NS3 and NS5A proteins by 80, 50, and 75%, respectively, up to 72 h post-transfection)); metabolism (CES1 does not influence the mevalonate pathway); physiological function (up-regulation of CES1 is observed to favor hepatitis C virus propagation implying an important role for this host cell protein. CES1 activity is observed to increase the size and density of lipid droplets, which are necessary for the maturation of very low density lipoproteins, one of the likely vehicles for hepatitis C virus release. CES1 increases triacylglycerol and cholesteryl ester levels and apolipoprotein B secretion)
Expression: up-regulated (hepatitis C virus can induce CES1 expression to modulate the cellular environment to its advantage)
Source tissue: Huh-7 cell; liver
Names used: carboxylesterase 1; CES1

Kontogiannatos, D.; Michail, X.; Kourti, A. Molecular characterization of an ecdysteroid inducible carboxylesterase with GQSCG motif in the corn borer, Sesamia nonagrioides (2011), J. Insect Physiol., 57, 1000-1009.
Organisms: Sesamia nonagrioides
Expression: methoprene does not affect the expression of the enzyme; up-regulated (ecdysteroid analogs induce JHER gene expression. The JHER mRNA levels are higher in long-day non diapausing larvae than in short-day diapausing ones. In the fifth instar of non-diapausing and ninth instar of diapausing larvae, the JHER mRNAs reach higher expression levels on the days close to each larval molt. In the last (sixth) non-diapausing larval instar, JHER mRNA levels peak in the intermolt period but are lower than during the fifth instar)
Subunits: x * 64240, calculated from amino acid sequence
Molecular weight: 64240 Da (x * 64240, calculated from amino acid sequence)
Names used: JHE-related; JHER

Young, B.M.; Hyatt, J.L.; Bouck, D.C.; Chen, T.; Hanumesh, P.; Price, J.; Boyd, V.A.; Potter, P.M.; Webb, T.R. Structure-activity relationships of substituted 1-pyridyl-2-phenyl-1,2-ethanediones: potent, selective carboxylesterase inhibitors (2010), J. Med. Chem., 53, 8709-8715.
Organisms: Homo sapiens
Substrates and products: CPT-11 + H2O -> SN-38 + 1,4'-bipiperidine-1'-carboxylic acid + CO2
Inhibitors (-): 2,2-dimethyl-N-[3-[oxo(pyridin-2-yl)acetyl]phenyl]propanamide; 2,4-dichloro-N-[3-[oxo(pyridin-2-yl)acetyl]phenyl]benzamide; 2-(4-methoxyphenyl)-N-[3-[oxo(pyridin-2-yl)acetyl]phenyl]acetamide; 2-methyl-N-[3-[oxo(pyridin-2-yl)acetyl]phenyl]propanamide; 3,3-dimethyl-N-[3-[oxo(pyridin-2-yl)acetyl]phenyl]butanamide; 3,4-difluoro-N-[3-[oxo(pyridin-2-yl)acetyl]phenyl]benzamide; 3-chloro-N-[3-[oxo(pyridin-2-yl)acetyl]phenyl]benzamide; 3-methyl-N-[3-[oxo(pyridin-2-yl)acetyl]phenyl]butanamide; 4-fluoro-N-[3-[oxo(pyridin-2-yl)acetyl]phenyl]benzamide; 4-methoxy-N-[3-[oxo(pyridin-2-yl)acetyl]phenyl]benzamide; 4-methyl-N-[3-[oxo(pyridin-2-yl)acetyl]phenyl]benzamide; N-[3-[oxo(pyridin-2-yl)acetyl]phenyl]-2-(thiophen-2-yl)acetamide; N-[3-[oxo(pyridin-2-yl)acetyl]phenyl]-2-phenoxyacetamide; N-[3-[oxo(pyridin-2-yl)acetyl]phenyl]-4-(trifluoromethyl)benzamide; N-[3-[oxo(pyridin-2-yl)acetyl]phenyl]acetamide; N-[3-[oxo(pyridin-2-yl)acetyl]phenyl]butanamide; N-[3-[oxo(pyridin-2-yl)acetyl]phenyl]cyclohexanecarboxamide; N-[3-[oxo(pyridin-2-yl)acetyl]phenyl]hexanamide; N-[3-[oxo(pyridin-2-yl)acetyl]phenyl]pentanamide
Ki: 0.00000117 mM for N-[3-[oxo(pyridin-2-yl)acetyl]phenyl]-4-(trifluoromethyl)benzamide (intestinal carboxylesterase, pH and temperature not specified in the publication); 0.00000148 mM for 2,4-dichloro-N-[3-[oxo(pyridin-2-yl)acetyl]phenyl]benzamide (intestinal carboxylesterase, pH and temperature not specified in the publication); 0.00000155 mM for 3-chloro-N-[3-[oxo(pyridin-2-yl)acetyl]phenyl]benzamide (intestinal carboxylesterase, pH and temperature not specified in the publication); 0.00000273 mM for 3,4-difluoro-N-[3-[oxo(pyridin-2-yl)acetyl]phenyl]benzamide (intestinal carboxylesterase, pH and temperature not specified in the publication); 0.00000286 mM for 4-methyl-N-[3-[oxo(pyridin-2-yl)acetyl]phenyl]benzamide (intestinal carboxylesterase, pH and temperature not specified in the publication); 0.00000323 mM for 2-(4-methoxyphenyl)-N-[3-[oxo(pyridin-2-yl)acetyl]phenyl]acetamide (intestinal carboxylesterase, pH and temperature not specified in the publication); 0.0000036 mM for 4-fluoro-N-[3-[oxo(pyridin-2-yl)acetyl]phenyl]benzamide (intestinal carboxylesterase, pH and temperature not specified in the publication); 0.00000368 mM for N-[3-[oxo(pyridin-2-yl)acetyl]phenyl]-2-phenoxyacetamide (intestinal carboxylesterase, pH and temperature not specified in the publication); 0.00000465 mM for N-[3-[oxo(pyridin-2-yl)acetyl]phenyl]-2-(thiophen-2-yl)acetamide (intestinal carboxylesterase, pH and temperature not specified in the publication); 0.00000467 mM for 4-methoxy-N-[3-[oxo(pyridin-2-yl)acetyl]phenyl]benzamide (intestinal carboxylesterase, pH and temperature not specified in the publication); 0.000279 mM for 2,4-dichloro-N-[3-[oxo(pyridin-2-yl)acetyl]phenyl]benzamide (carboxylesterase 1, pH and temperature not specified in the publication); 0.000381 mM for 4-fluoro-N-[3-[oxo(pyridin-2-yl)acetyl]phenyl]benzamide (carboxylesterase 1, pH and temperature not specified in the publication); 0.000437 mM for N-[3-[oxo(pyridin-2-yl)acetyl]phenyl]-4-(trifluoromethyl)benzamide (carboxylesterase 1, pH and temperature not specified in the publication); 0.000756 mM for 3-chloro-N-[3-[oxo(pyridin-2-yl)acetyl]phenyl]benzamide (carboxylesterase 1, pH and temperature not specified in the publication); 0.001034 mM for 4-methyl-N-[3-[oxo(pyridin-2-yl)acetyl]phenyl]benzamide (carboxylesterase 1, pH and temperature not specified in the publication); 0.001244 mM for 3,4-difluoro-N-[3-[oxo(pyridin-2-yl)acetyl]phenyl]benzamide (carboxylesterase 1, pH and temperature not specified in the publication); 0.1 mM for N-[3-[oxo(pyridin-2-yl)acetyl]phenyl]-2-(thiophen-2-yl)acetamide (Ki above 0.1 mM, carboxylesterase 1, pH and temperature not specified in the publication); 0.1 mM for N-[3-[oxo(pyridin-2-yl)acetyl]phenyl]-2-phenoxyacetamide (Ki above 0.1 mM, carboxylesterase 1, pH and temperature not specified in the publication); 0.1 mM for 4-methoxy-N-[3-[oxo(pyridin-2-yl)acetyl]phenyl]benzamide (Ki above 0.1 mM, carboxylesterase 1, pH and temperature not specified in the publication); 0.1 mM for 2-(4-methoxyphenyl)-N-[3-[oxo(pyridin-2-yl)acetyl]phenyl]acetamide (Ki above 0.1 mM, carboxylesterase 1, pH and temperature not specified in the publication)
IC50: 0.000054 mM for 2,4-dichloro-N-[3-[oxo(pyridin-2-yl)acetyl]phenyl]benzamide (intestinal carboxylesterase, pH and temperature not specified in the publication); 0.000055 mM for N-[3-[oxo(pyridin-2-yl)acetyl]phenyl]-2-(thiophen-2-yl)acetamide (intestinal carboxylesterase, pH and temperature not specified in the publication); 0.000059 mM for N-[3-[oxo(pyridin-2-yl)acetyl]phenyl]-4-(trifluoromethyl)benzamide (intestinal carboxylesterase, pH and temperature not specified in the publication); 0.000132 mM for 4-methyl-N-[3-[oxo(pyridin-2-yl)acetyl]phenyl]benzamide (intestinal carboxylesterase, pH and temperature not specified in the publication); 0.000135 mM for 3,4-difluoro-N-[3-[oxo(pyridin-2-yl)acetyl]phenyl]benzamide (intestinal carboxylesterase, pH and temperature not specified in the publication); 0.000177 mM for N-[3-[oxo(pyridin-2-yl)acetyl]phenyl]-2-phenoxyacetamide (intestinal carboxylesterase, pH and temperature not specified in the publication); 0.000213 mM for 4-methoxy-N-[3-[oxo(pyridin-2-yl)acetyl]phenyl]benzamide (intestinal carboxylesterase, pH and temperature not specified in the publication); 0.00025 mM for 3-chloro-N-[3-[oxo(pyridin-2-yl)acetyl]phenyl]benzamide (intestinal carboxylesterase, pH and temperature not specified in the publication); 0.000302 mM for 2-(4-methoxyphenyl)-N-[3-[oxo(pyridin-2-yl)acetyl]phenyl]acetamide (intestinal carboxylesterase, pH and temperature not specified in the publication); 0.000326 mM for 4-fluoro-N-[3-[oxo(pyridin-2-yl)acetyl]phenyl]benzamide (intestinal carboxylesterase, pH and temperature not specified in the publication); 0.000354 mM for N-[3-[oxo(pyridin-2-yl)acetyl]phenyl]cyclohexanecarboxamide (intestinal carboxylesterase, pH and temperature not specified in the publication); 0.00054 mM for N-[3-[oxo(pyridin-2-yl)acetyl]phenyl]hexanamide (intestinal carboxylesterase, pH and temperature not specified in the publication); 0.000868 mM for N-[3-[oxo(pyridin-2-yl)acetyl]phenyl]pentanamide (intestinal carboxylesterase, pH and temperature not specified in the publication); 0.0011 mM for 3,3-dimethyl-N-[3-[oxo(pyridin-2-yl)acetyl]phenyl]butanamide (intestinal carboxylesterase, pH and temperature not specified in the publication); 0.0023 mM for 3-methyl-N-[3-[oxo(pyridin-2-yl)acetyl]phenyl]butanamide (intestinal carboxylesterase, pH and temperature not specified in the publication); 0.0024 mM for N-[3-[oxo(pyridin-2-yl)acetyl]phenyl]butanamide (intestinal carboxylesterase, pH and temperature not specified in the publication); 0.0025 mM for 2-methyl-N-[3-[oxo(pyridin-2-yl)acetyl]phenyl]propanamide (intestinal carboxylesterase, pH and temperature not specified in the publication); 0.0033 mM for 2,2-dimethyl-N-[3-[oxo(pyridin-2-yl)acetyl]phenyl]propanamide (intestinal carboxylesterase, pH and temperature not specified in the publication); 0.008 mM for N-[3-[oxo(pyridin-2-yl)acetyl]phenyl]acetamide (intestinal carboxylesterase, pH and temperature not specified in the publication)
Source tissue: intestine; liver
Names used: carboxylesterase 1; carboxylesterase 2; CE1; CES; CES1; CES2; ICE

Kundu, S.; Roy, D. Structural study of carboxylesterase from hyperthermophilic bacteria Geobacillus stearothermophilus by molecular dynamics simulation (2010), J. Mol. Graph. Model., 28, 820-827.
Organisms: Geobacillus stearothermophilus
Protein: est (Q06174)
Variants: D232-K211, E105-K82, E54-K134, E238-R12 and E147-K134 are critical ion-pairs of fundamental importance in maintaining the structural integrity of the protein structure. Among these five pairs, one ion-pair (D232-K211) is extremely stable throughout the simulation up to 70°C. D232-K211 ion-pair between alphaF and beta8 adds more stability towards thermostable beta-sheet core region
Thermal stability: 27-100 °C (at 27°C, 70°C, and 100°C the enzyme is stable and maintains its global three-dimensional structure)
Names used: EST

Hemmert, A.C.; Otto, T.C.; Wierdl, M.; Edwards, C.C.; Fleming, C.D.; MacDonald, M.; Cashman, J.R.; Potter, P.M.; Cerasoli, D.M.; Redinbo, M.R. Human carboxylesterase 1 stereoselectively binds the nerve agent cyclosarin and spontaneously hydrolyzes the nerve agent sarin (2010), Mol. Pharmacol., 77, 508-516.
Organisms: Homo sapiens
Substrates and products: 4-nitrophenyl butyrate + H2O -> 4-nitrophenol + butyrate; human carboxylesterase 1 stereoselectively binds the nerve agent cyclosarin and exhibits a 1700- and 2900fold preference for the PR enantiomers of analogs of soman and cyclosarin, respectively; sarin + H2O -> ? (CE1 exhibits a 5fold preference for the PS isomer of a sarin analog)
Activators (+): sarin (for enzyme inhibited by racemic mixtures of bona fide nerve agents, hCE1 spontaneously reactivates in the presence of sarin but not soman or cyclosarin. The addition of 2,3-butanedione monoxime increases the rate of reactivation of CE1 from sarin inhibition by more than 65fold)
Inhibitors (-): cyclosarin; 2,3-butanedione monoxime has no inhibitory effect on CE1; soman
Crystal structure: carboxylesterase 1 in complex with cyclosarin, sitting drop vapor diffusion method, using 10% (w/v) polyethylene glycol 3350, 0.3 M Li2SO4, 0.1 M citrate, pH 5.5, 0.1 M NaCl, 0.1 M LiCl, and 5% (v/v) glycerol.
Cloning: expressed in baculovirus-infected Spodoptera frugiperda Sf21 cells
Purification: gel filtration
Names used: carboxylesterase 1; CE1

Souleyre, E.J.; Marshall, S.D.; Oakeshott, J.G.; Russell, R.J.; Plummer, K.M.; Newcomb, R.D. Biochemical characterisation of MdCXE1, a carboxylesterase from apple that is expressed during fruit ripening (2011), Phytochemistry, 72, 564-571.
Organisms: Malus domestica
Protein: cultivar Royal Gala AO3
Substrates and products: 4-methylumbelliferyl acetate + H2O -> 4-methylumbelliferone + acetate; 4-methylumbelliferyl butyrate + H2O -> 4-methylumbelliferone + butyrate; 4-methylumbelliferyl heptanoate + H2O -> 4-methylumbelliferone + heptanoate; 4-methylumbelliferyl laurate + H2O -> 4-methylumbelliferone + laurate (best substrate); 4-methylumbelliferyl octanoate + H2O -> 4-methylumbelliferone + octanoate; 4-methylumbelliferyl palmitate + H2O -> 4-methylumbelliferone + palmitate
Inhibitors (-): diethyl coumarylphosphate; paraoxon
IC50: 0.0000019 mM for paraoxon (in 25 mM Tris-HCl (pH 8.0), at 25°C); 0.0573 mM for diethyl coumarylphosphate (in 25 mM Tris-HCl (pH 8.0), at 25°C)
KM: 0.000053 mM for 4-methylumbelliferyl palmitate (in 25 mM Tris-HCl (pH 8.0), at 25°C); 0.000086 mM for 4-methylumbelliferyl laurate (in 25 mM Tris-HCl (pH 8.0), at 25°C); 0.00031 mM for 4-methylumbelliferyl octanoate (in 25 mM Tris-HCl (pH 8.0), at 25°C); 0.000618 mM for 4-methylumbelliferyl heptanoate (in 25 mM Tris-HCl (pH 8.0), at 25°C); 0.0227 mM for 4-Methylumbelliferyl butyrate (in 25 mM Tris-HCl (pH 8.0), at 25°C); 0.0828 mM for 4-yethylumbelliferyl acetate (in 25 mM Tris-HCl (pH 8.0), at 25°C)
kcat: 0.254 s-1 for 4-methylumbelliferyl palmitate (in 25 mM Tris-HCl (pH 8.0), at 25°C); 2-3.7 s-1 for 4-yethylumbelliferyl acetate (in 25 mM Tris-HCl (pH 8.0), at 25°C); 4.66 s-1 for 4-methylumbelliferyl octanoate (in 25 mM Tris-HCl (pH 8.0), at 25°C); 6.38 s-1 for 4-methylumbelliferyl laurate (in 25 mM Tris-HCl (pH 8.0), at 25°C); 6.94 s-1 for 4-methylumbelliferyl heptanoate (in 25 mM Tris-HCl (pH 8.0), at 25°C); 69.5 s-1 for 4-Methylumbelliferyl butyrate (in 25 mM Tris-HCl (pH 8.0), at 25°C)
kcat/KM: 287 mM-1 s-1 for 4-yethylumbelliferyl acetate (in 25 mM Tris-HCl (pH 8.0), at 25°C); 3070 mM-1 s-1 for 4-Methylumbelliferyl butyrate (in 25 mM Tris-HCl (pH 8.0), at 25°C); 4760 mM-1 s-1 for 4-methylumbelliferyl palmitate (in 25 mM Tris-HCl (pH 8.0), at 25°C); 11200 mM-1 s-1 for 4-methylumbelliferyl heptanoate (in 25 mM Tris-HCl (pH 8.0), at 25°C); 15100 mM-1 s-1 for 4-methylumbelliferyl octanoate (in 25 mM Tris-HCl (pH 8.0), at 25°C); 74100 mM-1 s-1 for 4-methylumbelliferyl laurate (in 25 mM Tris-HCl (pH 8.0), at 25°C)
Function: physiological function (CXE1 has an impact on apple flavour through its ability to hydrolyse relevant flavour esters in ripe apple fruit)
Expression: up-regulated (in wild type, gene CXE1 is expressed at low levels during early stages of fruit development, rising to a peak of expression in apple fruit at harvest maturity. It is not significantly up-regulated by ethylene in the skin of AO3 fruit. Gene CXE16 is expressed constitutively in wild type throughout fruit development, and is up-regulated by ethylene in skin of AO3 fruit for 18 h)
Source tissue: fruit
Subunits: x * 40000, SDS-PAGE; x * 39800, predicted molecular mass for the N-terminal His6-tagged version of CXE1
Molecular weight: 39800 Da (x * 39800, predicted molecular mass for the N-terminal His6-tagged version of CXE1); 40000 Da (x * 40000, SDS-PAGE)
pH optimum: 8.5
pH range: 8-9
Temperature optimum: 35 °C
Temperature range: 25-45 °C (the activity of CXE1 declines by approximately 3fold by 50°C compared to the optimum at 35°C)
Cloning: CXE1 is expressed in Escherichia coli M15 cells
Purification: nickel affinity column chromatography
Names used: CXE1